Organism: Homo sapiens

Steps in order:

(1) CYCS binds to APAF1
The apoptotic protease‑activating factor 1 (APAF1) is a cytosolic multidomain adapter protein containing an N‑terminal caspase recruitment domain (CARD), followed by a central nucleotide‑binding & oligomerization domain (NOD, also known as NB‑ARC) and a C‑terminal regulatory region with WD40 repeats which form the 7- and 8-bladed β-propellers (Inohara N and Nunez G 2003; Danot O et al. 2009; Yuan S et al. 2011). Under steady‑state, non‑apoptotic conditions, APAF1 exists as an ADP‑bound, autoinhibited monomer (Riedl SJ et al. 2005; Reubold TF et al. 2009). During apoptosis, cytochrome c (CYCS) is released from the mitochondrial intermembrane space to the cytosol where it binds APAF1 between the two WD40 repeat domains in the C‑terminal regulatory region (Zou et al. 1997; Liu X et al. 1996; Shalaeva DN et al. 2015; Zhou M et al. 2015). CYCS binding causes an upward rotation of the β-propeller region which is accompanied by conformational changes in APAF1 and the replacement of ADP by dATP or ATP triggering APAF1 oligomerization into a heptameric, wheel‑shaped signaling platform (Acehan D et al. 2002; Yu X et al. 2005, Kim HE et al. 2005; Yuan S et al. 2010, 2013; Li P et al. 1997; Jiang X & Wang X 2000; Zhou M et al. 2015). Moreover, the N-terminal CARD in the inactive APAF1 monomer is not shielded from other proteins by β–propellers. Hence, the APAF1 CARD may be free to interact with a procaspase-9 CARD either before or during apoptosome assembly (Yuan S et al. 2013). Physiological concentrations of calcium ion negatively affect the assembly of apoptosome and activation of CASP9 by inhibiting nucleotide exchange in the monomeric, autoinhibited APAF1 (Bao Q et al. 2007).
Inputs: CYCS + APAF1:ADP + ATP
Outputs: APAF1:ATP:CYCS + ADP
Takes place in: cytosol
Where:
  APAF1:ADP = complex of ADP, APAF1
  APAF1:ATP:CYCS = complex of APAF1:ATP, CYCS
  APAF1:ATP = complex of ATP, APAF1
Evidence (PubMed): 26014357, 15829969, 11864614, 9267021, 20462491, 16251271, 12766759, 10940292, 8689682, 9390557, 26543158, 19801675, 16271896, 23521171, 17244527, 23561633, 28192157, 19217388, 21827945
Follows, from another pathway: Release of Cytochrome c from mitochondria; TP53 stimulates APAF1 gene expression
Leads to: step 2

(2) CYCS:APAF1 binds procaspase-9
The protease caspase‑9 (CASP9) is normally present as an inactive monomeric propeptide (procaspase‑9 or zymogen). Upon apoptosis procaspase‑9 (CASP9(1‑416) is recruited to APAF1:cytochrome C (CYCS):ATP complex to form the caspase‑activating apoptosome (Hu Q et al. 2014; Cheng TC et al. 2016). The cryo-EM structures have established that the nucleotide-binding oligomerization domain (NOD) of APAF1 mediates the heptameric oligomerization of APAF1, while its tryptophan-aspartic acid (WD40) domain interacts with CYCS (Yuan S & Akey CW 2013). The caspase recruitment domain (CARD) of APAF1 recruits the N‑terminal CARD of CASP9(1‑416) through homotypic CARD:CARD interactions (Li P et al. 1997; Qin H et al. 1999; Yuan S et al. 2010; Yuan S & Akey CW 2013). These homotypic interaction motifs are thought to interact with each other through three types of interfaces, type I, II, and III, which cooperate to generate homo- and hetero-oligomers from relatively small assemblies to open-ended filaments (Ferrao R & Wu H 2012). Structural and mutagenesis studies showed that all type I, II, and III interfaces are involved in the caspase-9 activation by APAF1-mediated helical oligomerization of CARDs (Hu Q et al. 2014; Cheng TC et al. 2016; Su TW et al. 2017; Li Y et al. 2017). Cryo-EM structure of the holo-apoptosome revealed an oligomeric CARD disk above the heptameric apoptosome ring with estimated molecular ratios between 2-5 zymogens per 7 APAF1 molecules (Hu Q et al. 2014; Cheng TC et al. 2016). The structural and biochemical studies showed that APAF1-CARD and CASP9-CARD initially formed a 1:1 complex in solution, which at higher concentrations is further oligomerized into a 3:3 complex. The 3:3 complex was reported as a core arrangement of the 4:3 or 4:4 APAF1-CARD:CASP9-CARD complex in the helical assembly of the CARD disk (Cheng TC et al. 2016; Su TW et al. 2017; Li Y et al. 2017; Dorstyn L et al. 2018). Thus, APAF1:CASP9 (1-416) heterodimers may be recruted to the assembling apoptosome as part of its activation.
The Reactome event describes the apoptosome assembly with the stoichiometry of 4 procaspase-9 zymogens per 7 APAF1 molecules. The formation of 1:1 and other combinations of APAF1:CASP9(1-416) complexes is not shown.
Inputs: 7 APAF1:ATP:CYCS + 4 CASP9(1-416)
Outputs: APAF1:ATP:CYCS heptamer:CASP9
Takes place in: cytosol
Inhibitors (-): CARD8 | AVEN | APIP
Where:
  APAF1:ATP:CYCS heptamer:CASP9 = complex of 7 APAF1:ATP:CYCS, 4 CASP9(1-416)
Evidence (PubMed): 23561633, 10376594, 29765111, 28111022, 20462491, 22429337, 27697150, 9390557, 28143931, 25313070, 23521171
Leads to: step 3
Leads on, in another pathway, to: APAF1:CYCS binds APIP

(3) Procaspase 9 forms dimer
CASP9 is normally present as an inactive monomeric propeptide (procaspase‑9 or zymogen). Upon apoptosis, the N‑terminal caspase recruitment domain (CARD) of procaspase‑9 binds to the exposed CARD of the apoptotic protease‑activating factor‑1 (APAF1) through homotypic interactions (Qin H et al. 1999). Procaspase-9 has been estimated to bind to the apoptosome with ratios between 2–5 zymogens per 7 APAF:cytochrome c (CYCS) molecules (Cheng TC et al. 2016). The function of the apoptosome is to promote homodimerization of CASP9 (Jiang X and Wang X 2000; Srinivasula SM et al. 2001; Shiozaki EN et al. 2002). While activation of CASP9 involves dimerization, proteolytic cleavage of CASP9 may not be required. The unprocessed CASP9 exhibited high catalytic activity (Renatus et al. 2001; Acehan D et al. 2002). Furthermore, unlike other initiator caspases, including caspases‑2, ‑8 and ‑10, the prodomain of CASP9 is not removed during apoptosis; in fact, CASP9 (in both its procaspase‑9 and processed forms) must remain bound to the apoptosome to retain substantial catalytic activity (Bratton et al. 2001; Rodriguez and Lazebnik 1999). Once activated in the apoptosome, CASP9 dimer cleaves and activates procaspase‑3 and ‑7.
Inputs: APAF1:ATP:CYCS heptamer:CASP9
Outputs: APAF1:CYCS:ATP:CASP9(1-416)dimer
Takes place in: cytosol
Where:
  APAF1:CYCS:ATP:CASP9(1-416)dimer = complex of 7 APAF1:CYCS, 2 CASP9(1-416) dimer
  APAF1:CYCS = complex of CYCS, APAF1
  CASP9(1-416) dimer = complex of 2 CASP9(1-416)
Evidence (PubMed): 10376594, 11904389, 11864614, 10940292, 11734640, 27697150, 11242052, 11230124
Leads to: step 4

(4) Cleavage of Procaspase‑9 to caspase‑9
Procaspase‑9 is processed in an ATP‑dependent manner following association with APAF1 and cytochrome c (CYCS) within the apoptosome complex (Li P et al. 1997). However, caspase‑9 (CASP9) has an unusually active zymogen that does not require proteolytic processing (Stennicke HR et al. 1999). Though dispensable for catalytic activity, CASP9 processing was suggested to serve as a "molecular timer" that can limit the proteolytic activity of this complex through displacement of bound caspase‑9 molecules (Malladi S et al. 2009). In addition, this cleavage exposes a neo‑epitope comprising the NH2‑terminal four amino acids (ATPF) of the small p12 subunit of CASP9 that has been shown to be both necessary and sufficient for binding to the baculovirus IAP repeat 3 (BIR3) domain of XIAP, leading to inhibition of CASP9 activity (Srinivasula SM et al. 2001; Shiozaki EN et al. 2003).
Inputs: APAF1:CYCS:ATP:CASP9(1-416)dimer
Outputs: ADP + CYCSC:APAF1:CASP9
Takes place in: cytosol
Enzyme or catalyst: APAF1:CYCS:ATP:CASP9(1-416)dimer, cysteine-type endopeptidase activity (active unit: CASP9(1-416)) (EC 3.4.22.-)
Where:
  CYCSC:APAF1:CASP9 = complex of 7 APAF1:CYCS, 2 Cleaved Caspase-9
  Cleaved Caspase-9 = complex of CASP9(331-416), CASP9 p35
Evidence (PubMed): 9390557
Leads on, in another pathway, to: XIAP binds CASP9; Cleavage of Procaspase-3 by the apoptosome; Cleavage of Procaspase-7 by the apoptosome

Members (sub-pathways included) (11): APAF1, APIP, AVEN, CARD8, CASP9, CYCS, DIABLO, MAPK1, MAPK3, UACA, XIAP

These steps make up the pathway: Formation of apoptosome
Reactome R-HSA-111458

Part of: Cytochrome c-mediated apoptotic response
Child pathways:
- Regulation of the apoptosome activity

The apoptosome is a cytoplasmic protein complex of two major components ‑ the adapter protein apoptotic protease activating factor 1 (APAF1) and the protease caspase‑9 (CASP9) which interact with each other through their caspase recruitment domains (CARD) (Qin et al. 1999; Yuan S et al. 2010; Yuan S & Akey CW 2013). The function of the apoptosome is to assemble a multimeric complex between APAF1 and procaspase-9 CARDs to facilitate CASP9 activation (Jiang X and Wang X 2000; Srinivasrula SM et al. 2001; Shiozaki EN et al. 2002). The apoptosome is assembled upon APAF1 interaction with cytochrome c (CYCS), which is released from the mitochondrial intermembrane space during apoptosis (Zou H et al. 1997; Yuan S et al. 2013; Shakeri R et al. 2017). CYCS‑bound APAF1 undergoes ATP-mediated conformational changes and in the presence of CARD of CASP9 oligomerizes into a heptameric complex, which activates procaspase 9 (Zou H et al. 1997; Bratton SB et al. 2010; Acehan D et al. 2002; Yu X et al. 2005; Yuan S et al. 2010; Su TW et al. 2017). In the apoptosome, recruitment of caspase-9 may occur before oligomerization in the CARD disk, which presumably brings the caspase domain into proximity for their dimerization and activation (Su TW et al. 2017; Hu Q et al. 2014; Cheng TC et al. 2016). Once activated, CASP9 activates downstream effector caspases‑3 and ‑7. The activated effector caspases then cleave various cellular proteins.
Different models have been proposed to explain CASP9 activation: the “proximity‑driven dimerization model” and the “induced conformation model”. The first models states that upon binding to heptameric APAF1, monomers of procaspase‑9 are brought into close proximity at a high concentration (Acehan et al. 2002; Renatus et al. 2001). This induces dimerization which is sufficient for CASP9 activation whereas autoprocessing within the apoptosome complex merely stabilizes CASP9 dimer (Boatright KM et al. 2003; Pop C et al. 2006). The “induced conformation model” is based on the observation that CASP9 has a much higher level of catalytic activity when it's bound to the apoptosome. The model suggests that a conformational change occurs at the active site of CASP9 upon binding to APAF1 thus inducing CASP9 homodimerization and stabilizing it in the catalytically active conformation (Shiozaki EN et al. 2002). CASP9 activation may also involve formation of a multimeric CARD:CARD assembly between APAF1 and procaspase‑9 (Hu Q et al. 2014).
Evidence (PubMed): 11904389, 11864614, 12620239, 20844150, 28111022, 20462491, 9267021, 10206961, 10940292, 11734640, 27697150, 26543158, 16271896, 25313070, 23521171, 16630894, 23561633, 29765111, 10376594, 28192157, 11242052